glucoraphanin + H2O = (Z)-4-methylsufinylbutyl-N-(sulfonatooxy)methanimidothioate + D-glucose + H(+)
Rhea reaction RHEA:69240

Participants:
- glucoraphanin [glucoraphanin(1−)]: CHEBI:5415; formula C12H22NO10S3, charge -1; SMILES CS(=O)CCCC/C(=N/OS(=O)(=O)[O-])S[C@@H]1O[C@H](CO)[C@@H](O)[C@H](O)[C@H]1O
- H2O [water]: CHEBI:15377; formula H2O, charge 0; SMILES O
- (Z)-4-methylsufinylbutyl-N-(sulfonatooxy)methanimidothioate: CHEBI:183093; formula C6H11NO5S3, charge -2; SMILES CS(=O)CCCC/C([S-])=N/OS(=O)(=O)[O-]
- D-glucose [D-glucopyranose]: CHEBI:4167; formula C6H12O6, charge 0; SMILES OC[C@H]1OC(O)[C@H](O)[C@@H](O)[C@@H]1O
- H(+) [hydron]: CHEBI:15378; formula H, charge 1; SMILES [H+]
Reaction SMILES (left to right): CS(=O)CCCC/C(=N/OS(=O)(=O)[O-])S[C@@H]1O[C@H](CO)[C@@H](O)[C@H](O)[C@H]1O.[H]O[H]>>CS(=O)CCCC/C([S-])=N/OS(=O)(=O)[O-].OC[C@H]1OC(O)[C@H](O)[C@@H](O)[C@@H]1O.[H+]
Status: approved, chemically balanced.
Cross-references: MetaCyc RXN-18226
Specific form of: a (Z)-glucosinolate + H2O = a (Z)-N-(sulfonatooxy)alkanimidothioate + D-glucose + H(+) (RHEA:69220)

Literature: PMID:11752388
